1,2,3-tri-(9Z,12Z)-octadecadienoylglycerol + 9-hydroxy-octadecanoate = 2,3-di-(9Z,12Z)-octadecadienoyl-sn-glycerol + 9-(9Z,12Z-octadecadienoyloxy)-octadecanoate
Rhea reaction RHEA:75023

Left side:
- 1,2,3-tri-(9Z,12Z)-octadecadienoylglycerol [1,2,3-trilinoleoylglycerol]: CHEBI:75844; formula C57H98O6, charge 0; SMILES CCCCC/C=C\C/C=C\CCCCCCCC(=O)OCC(COC(=O)CCCCCCC/C=C\C/C=C\CCCCC)OC(=O)CCCCCCC/C=C\C/C=C\CCCCC
- 9-hydroxy-octadecanoate [9-hydroxyoctadecanoate]: CHEBI:136286; formula C18H35O3, charge -1; SMILES CCCCCCCCCC(O)CCCCCCCC(=O)[O-]
Right side:
- 2,3-di-(9Z,12Z)-octadecadienoyl-sn-glycerol [2,3-dilinoleoyl-sn-glycerol]: CHEBI:75854; formula C39H68O5, charge 0; SMILES CCCCC/C=C\C/C=C\CCCCCCCC(=O)OC[C@@H](CO)OC(=O)CCCCCCC/C=C\C/C=C\CCCCC
- 9-(9Z,12Z-octadecadienoyloxy)-octadecanoate [9-[(9Z),(12Z)-octadecadienoyloxy]-octadecanoate]: CHEBI:194142; formula C36H65O4, charge -1; SMILES CCCCC/C=C\C/C=C\CCCCCCCC(=O)OC(CCCCCCCCC)CCCCCCCC(=O)[O-]
Reaction SMILES (left to right): CCCCC/C=C\C/C=C\CCCCCCCC(=O)OCC(COC(=O)CCCCCCC/C=C\C/C=C\CCCCC)OC(=O)CCCCCCC/C=C\C/C=C\CCCCC.CCCCCCCCCC(O)CCCCCCCC(=O)[O-]>>CCCCC/C=C\C/C=C\CCCCCCCC(=O)OC[C@@H](CO)OC(=O)CCCCCCC/C=C\C/C=C\CCCCC.CCCCC/C=C\C/C=C\CCCCCCCC(=O)OC(CCCCCCCCC)CCCCCCCC(=O)[O-]
Status: approved, chemically balanced.
Specific form of: 9-hydroxy-octadecanoate + a triacylglycerol = 9-(acyloxy)-octadecanoate + a 2,3-diacyl-sn-glycerol (RHEA:77983)

Enzymes curated in Swiss-Prot (4 proteins, 4 organisms):
- Homo sapiens (Human): PNPLA2, Patatin-like phospholipase domain-containing protein 2 (Q96AD5; experimental; PMID:35676490)
- Mus musculus (Mouse): Pnpla2, Patatin-like phospholipase domain-containing protein 2 (Q8BJ56; experimental; PMID:35676490)
- Bos taurus (Bovine): PNPLA2, Patatin-like phospholipase domain-containing protein 2 (Q2KI18; by similarity)
- Rattus norvegicus (Rat): Pnpla2, Patatin-like phospholipase domain-containing protein 2 (P0C548; by similarity)

Literature: PMID:35676490
